MNXR119002: reaction in the MetaNetX namespace

Reaction: an L-arabinan = a (1,5)-alpha-L-arabinan
Not balanced or not checked.
Compounds:
- an L-arabinan (MNXM732048; metacycM:L-Arabinans), C20H32O16*2, charge 0, SMILES [*]C[C@@H]1O[C@@H](OC[C@@H]2O[C@@H](OC[C@@H]3O[C@@H](OC[C@@H]4O[C@@H](O[*])[C@H](O)[C@H]4O)[C@H](O)[C@H]3O)[C@H](O)[C@H]2O)[C@H](O)[C@H]1O
- a (1,5)-alpha-L-arabinan (MNXM741621; metacycM:1-5-L-Arabinooligosaccharides), C30H48O25*2, charge 0, SMILES [*]OC[C@@H]1O[C@@H](OC[C@@H]2O[C@@H](OC[C@@H]3O[C@@H](OC[C@@H]4O[C@@H](OC[C@@H]5O[C@@H](OC[C@@H]6O[C@@H](O[*])[C@H](O)[C@H]6O)[C@H](O)[C@H]5O)[C@H](O)[C@H]4O)[C@H](O)[C@H]3O)[C@H](O)[C@H]2O)[C@H](O)[C@H]1O

The same reaction in each source database:
- MetaCyc RXN-14891: an L-arabinan => a (1,5)-alpha-L-arabinan
